MNXR191855: reaction in the MetaNetX namespace

Reaction: NADH + 2 O2 = 2 superoxide + H(+) + NAD(+)
Mass and charge balanced.
Compounds:
- NADH (MNXM10; chebi:57945), C21H27N7O14P2, charge -2, SMILES NC(=O)C1=CN([C@@H]2O[C@H](COP(=O)([O-])OP(=O)([O-])OC[C@H]3O[C@@H](N4C=NC5=C4N=CN=C5N)[C@H](O)[C@@H]3O)[C@@H](O)[C@H]2O)C=CC1
- O2 (MNXM735438; chebi:15379), O2, charge 0, SMILES O=O
- superoxide (MNXM1107906; chebi:18421), O2, charge -1, SMILES [O][O-]
- H(+) (MNXM1; mnx:PROTON), H, charge 1, SMILES [H+]
- NAD(+) (MNXM8; chebi:57540), C21H26N7O14P2, charge -1, SMILES NC(=O)C1=CC=C[N+]([C@@H]2O[C@H](COP(=O)([O-])OP(=O)([O-])OC[C@H]3O[C@@H](N4C=NC5=C4N=CN=C5N)[C@H](O)[C@@H]3O)[C@@H](O)[C@H]2O)=C1

The same reaction in each source database:
- Rhea 63184: NADH + 2 O2 = 2 superoxide + NAD(+) + H(+)
- ModelSEED rxn13770: NADH + 2 O2 = NAD + H+ + 2 O2-
